# ALDH1A1, aldehyde dehydrogenase 1 family, member A1 (Macaca mulatta)

Lipid-related gene in the LIPID MAPS Proteome Database (LMP013764). Gene ID 702598.

Alternate names: aldehyde dehydrogenase 1 family, member A1;
Map Location: chromosome:15